phosphatidylserine and phosphatidylethanolamine biosynthesis I

Organism: Escherichia coli K-12 MG1655
Source: EcoCyc 27.1

Identifier: PWY-5669
Pathway class: Phosphatidylethanolamine Biosynthesis; Phosphatidylserine Biosynthesis
Part of: superpathway of phospholipid biosynthesis III (E. coli)
Linked pathways: an L-1-phosphatidyl-ethanolamine -> cardiolipin biosynthesis III; a CDP-diacylglycerol -> CDP-diacylglycerol biosynthesis II -> CDP-diacylglycerol biosynthesis I; glycerone phosphate -> glycolysis I (from glucose 6-phosphate)
Evidence: experimental

Summary:
Phospholipids are important membrane components. The major phospholipids of E. coli are phosphatidylethanolamines, phosphatidylglycerols and cardiolipin. All phospholipids contain sn-glycerol-3-phosphate esterified with fatty acids at the sn-1 and sn-2 positions. 

In addition to providing the membrane matrix, phospholipids are also involved in synthesizing several types of surface molecules. The phosphoethanolamine head groups of phosphatidylethanolamine are transferred and attached to the lipopolysaccharide (LPS) core sugars and to periplasmic membrane-derived oligosaccharides (MDO) [PMID 2404013].

Reaction steps:
1. a CDP-diacylglycerol + L-serine => CMP + an L-1-phosphatidylserine + H+ (EC 2.7.8.8; PHOSPHASERSYN-RXN)
   enzyme: phosphatidylserine synthase, encoded by pssA (b2585); activated by phosphatidylglycerolphosphate (1-palmitoyl, 2-oleoyl), Triton X-100, a cardiolipin; Km L-serine 85 µM; evidence: experimental, PMID 6268933, 1323044, 19072541, 179992, 193099, 224052, 6257710, 2820481, 6361023, 10320811, 15388336. Note: Early experiments, e.g. [PMID 14213340, 4552685, 4597846, 4604873, 4613576, 187212], were done with enzyme from E. coli B.  Cardiolipin was found to activate the enzyme and to lower the Km for L-serine to 29 µM; phosphatidylglycerol inhibited the enzyme [PMID 4613576].  The enzyme is specific for the L-glycero-3-P isomer of the liponucleotide [PMID 224052]. In the absence of serine, it can act as a CDP-diglyceride hydrolase [PMID 6361023].
2. an L-1-phosphatidylserine + H+ => an L-1-phosphatidyl-ethanolamine + CO2 (EC 4.1.1.65; PHOSPHASERDECARB-RXN)
   enzyme: phosphatidylserine decarboxylase, encoded by psd (b4160); cofactors: a pyruvoyl cofactor; inhibited by borohydride, hydrazine, hydroxylamine, cyanoborohydride; Km an L-1-phosphatidylserine 10.5 µM; evidence: experimental, PMID 7024734, 1495415, 1093166, 7011377, 3042771, 32430397, 32402247. Note: The enzyme was initially purified from an E. coli B strain [PMID 4598120, 1100627, 338609]; the protein sequences encoded by the E. coli K-12 MG1655 and B REL606 strains are 100% identical.  In vitro assays require the presence of a nonionic detergent such as Triton X-100 [PMID 4598120, 1100627]. The enzyme is highly specific for the naturally occurring isomers of phosphatidylserine. There appears to be little preference for the nature of the acyl chain length or the degree of saturation [PMID 4598120].  The pyruvoyl prosthetic group is in amide linkage to the amino terminus of the α subunit, derived from the serine at that position [PMID 338609, 3042771]. The enzyme is sensitive to a number of carbonyl reagents due to the fact that catalysis is mediated by the carbonyl moiety of the pyruvate prosthetic group [PMID 338609].

Genes (2): pssA, psd
